Organism: Clostridium kluyveri DSM 555
Source: RegPrecise 3
Regulator type: RNA regulatory element
Size: 5 genes in 2 operons
Method: comparative genomics reconstruction; positions are relative to the first gene's start codon

Regulated operons:
Operon ribD-ribE-ribBA-ribH
  Element: AATATGCTTTCGGGG... at -394 (score 103.1)
  ribD (CKL_2169): Diaminohydroxyphosphoribosylaminopyrimidine deaminase (EC 3.5.4.26) / 5-amino-6-(5-phosphoribosylamino)uracil reductase (EC 1.1.1.193)
  ribE (CKL_2168): Riboflavin synthase alpha chain (EC 2.5.1.9)
  ribBA (CKL_2167): 3,4-dihydroxy-2-butanone 4-phosphate synthase / GTP cyclohydrolase II (EC 3.5.4.25)
  ribH (CKL_2166): 6,7-dimethyl-8-ribityllumazine synthase (EC 2.5.1.9)
Operon ribU
  Element: ATATAATCTTCAGGG... at -359 (score 122.8)
  ribU (CKL_3611): Substrate-specific component RibU of riboflavin ECF transporter

Regulon: FMN regulon
Biological process: Riboflavin biosynthesis
Effector: Flavin mononucleotide
Regulator family: RF00050
Regulog: FMN - Clostridiaceae
